A compound

## Properties
* Formula: C14H14O3
* Exact mass: 230.0943
* Mol weight: 230.26

## Classification
* Pesticides > Obsolete pesticides > Rodenticides > Others

This compound is Pindone.
KEGG compound C19141

## Cross-references
* CAS: 83-26-1
* PubChem: 124489813
